MNXR123880: quinate/shikimate dehydrogenase (quinone)

Reaction: a quinone + shikimate = a quinol + 3-dehydroshikimate
Mass and charge balanced.
EC numbers: 1.1.5.8 (quinate/shikimate dehydrogenase (quinone))

The same reaction in each source database:
- MetaCyc SHIKIMATE-PQQ-RXN: shikimate + a quinone => 3-dehydroshikimate + a quinol
